Organism: Escherichia coli K-12 MG1655
EC: 2.3.1.179
General function: Involved in transferase activity, transferring acyl groups other than amino-acyl groups
Specific function: Catalyzes the condensation reaction of fatty acid synthesis by the addition to an acyl acceptor of two carbons from malonyl-ACP. Has a preference for short chain acid substrates and may function to supply the octanoic substrates for lipoic acid biosynthesis

## Reactions
Acetyl-[acyl-carrier protein] + Malonyl-[acyl-carrier protein] <=> Acetoacetyl-[acp] + Carbon dioxide + Acyl-carrier protein
Dodecanoyl-[acyl-carrier protein] + Malonyl-[acyl-carrier protein] <=> 3-Oxotetradecanoyl-[acp] + Carbon dioxide + Acyl-carrier protein
Butyryl-[acp] + Malonyl-[acyl-carrier protein] <=> 3-Oxohexanoyl-[acp] + Carbon dioxide + Acyl-carrier protein
Hexanoyl-[acp] + Malonyl-[acyl-carrier protein] <=> 3-Oxooctanoyl-[acp] + Carbon dioxide + Acyl-carrier protein
Octanoyl-[acp] + Malonyl-[acyl-carrier protein] <=> 3-Oxodecanoyl-[acp] + Carbon dioxide + Acyl-carrier protein
Decanoyl-[acp] + Malonyl-[acyl-carrier protein] <=> 3-Oxododecanoyl-[acp] + Carbon dioxide + Acyl-carrier protein
Tetradecanoyl-[acp] + Malonyl-[acyl-carrier protein] <=> 3-Oxohexadecanoyl-[acp] + Carbon dioxide + Acyl-carrier protein
Hexadecanoyl-[acp] + Malonyl-[acyl-carrier protein] <=> 3-Oxostearoyl-[acp] + Acyl-carrier protein + Carbon dioxide
a malonyl-[acp] + a malonyl-[acp] methyl ester => Carbon dioxide + [ACP] + 3-Ketoglutaryl-[acp] methyl ester
a malonyl-[acp] + Glutaryl-[acp] methyl ester => a holo-[acyl-carrier protein] + Carbon dioxide + 3-Ketopimeloyl-[acp] methyl ester
2,3,4-saturated fatty acyl-[acp] + a malonyl-[acp] + Hydrogen ion => Carbon dioxide + a holo-[acyl-carrier protein] + 3-oxoacyl-[acp]
a malonyl-[acp] + Hydrogen ion + an acetyl-[acp] => Carbon dioxide + a holo-[acyl-carrier protein] + acetoacetyl-[acp]
a palmitoleoyl-[acp]  + a malonyl-[acp] + Hydrogen ion => a holo-[acyl-carrier protein] + Carbon dioxide + 3-oxo-cis-vaccenoyl-[acp]
Butyryl-ACP (n-C4:0ACP) + Hydrogen ion + Malonyl-[acyl-carrier protein] => 3 -Oxohexanoyl-[acyl-carrier protein] + acyl carrier protein + Carbon dioxide
Decanoyl-ACP (n-C10:0ACP) + Hydrogen ion + Malonyl-[acyl-carrier protein] => 3 -Oxododecanoyl-[acyl-carrier protein] + acyl carrier protein + Carbon dioxide
Hydrogen ion + Malonyl-[acyl-carrier protein] + Palmitoyl-ACP (n-C16:0ACP) => 3 -Oxooctadecanoyl-[acyl-carrier protein] + acyl carrier protein + Carbon dioxide
Acetyl-ACP + Hydrogen ion + Malonyl-[acyl-carrier protein] => acyl carrier protein + Acetoacetyl-ACP + Carbon dioxide
Dodecanoyl-ACP (n-C12:0ACP) + Hydrogen ion + Malonyl-[acyl-carrier protein] => 3 -Oxotetradecanoyl-[acyl-carrier protein] + acyl carrier protein + Carbon dioxide
Hydrogen ion + Hexanoyl-ACP (n-C6:0ACP) + Malonyl-[acyl-carrier protein] => 3 -Oxooctanoyl-[acyl-carrier protein] + acyl carrier protein + Carbon dioxide
Hydrogen ion + Malonyl-[acyl-carrier protein] + Myristoyl-ACP (n-C14:0ACP) => 3 -Oxohexadecanoyl-[acyl-carrier protein] + acyl carrier protein + Carbon dioxide
Hydrogen ion + Malonyl-[acyl-carrier protein] + Octanoyl-ACP (n-C8:0ACP) => 3 -Oxodecanoyl-[acyl-carrier protein] + acyl carrier protein + Carbon dioxide
Hydrogen ion + cis-hexadec-9-enoyl-[acyl-carrier protein] (n-C16:1) + Malonyl-[acyl-carrier protein] => 3 -oxo-cis-vacc-11-enoyl-[acyl-carrier protein] + acyl carrier protein + Carbon dioxide
(Z)-hexadec-11-enoyl-[acyl-carrier-protein] + malonyl-[acyl-carrier-protein] => (Z)-3-oxooctadec-13-enoyl-[acyl-carrier-protein] + Carbon dioxide + [acyl-carrier-protein]

## Metabolites
Carbon dioxide; Heptadecenoic acid; Hydrogen ion; malonyl-CoA methyl ester; Margaric acid

## Gene Ontology
Function: catalytic activity; transferase activity; transferase activity, transferring acyl groups; transferase activity, transferring acyl groups other than amino-acyl groups
Process: biosynthetic process; carboxylic acid metabolic process; cellular metabolic process; fatty acid biosynthetic process; fatty acid metabolic process; metabolic process; monocarboxylic acid metabolic process; organic acid metabolic process; oxoacid metabolic process

## References
PMID 9278503, PMID 9013860, PMID 6988423, PMID 16738553, PMID 9482715, PMID 3549687, PMID 7768872, PMID 10037680, PMID 8905232, PMID 7972002

Protein: 3-oxoacyl-[acyl-carrier-protein] synthase 2 (fabF, b1095, UniProt P0AAI5); also called 3-oxoacyl-[acyl-carrier-protein] synthase II, Beta-ketoacyl-ACP synthase II, KAS II